Pathway figure: Schematic indicating dynamics between host cell metabolism and the chlamydial response to iron starvation, IFNG, and antibiotics acting on peptidoglycan biosynthesis
Paper: Aberrant Bodies: An Alternative Metabolic Homeostasis Allowing Survivability?. Thomas Kozusnik, et al. Microorganisms. 2024 Mar;12(3). PMC10972484, F2
Text mining of the figure suggests these Homo sapiens genes: IFNG, TYRP1, IRF6, GSK3A, GSK3B, MYC, TPSG1, CTSL, NLN

Caption: Schematic indicating dynamics between host cell metabolism and the chlamydial response to iron starvation, IFNγ, and antibiotics acting on peptidoglycan biosynthesis. Rectangles with blue gradient represent aberrant body (AB) inducers. Following host cell immune response by interferon gamma (IFNγ), the cytoplasmic tryptophan pool is depleted by the indolamine 2,3-dioxygenase enzyme (IDO) [59]. The absence of tryptophan then activates glycogen synthase kinase-3 beta (GSK3β), an enzyme that initiates host cell c-Myc degradation [39]. The consequence of this is a decreased production of glutaminases and glutamine transporters necessary for the TCA cycle to function. In addition to this reduced function, glycolysis is slowed down resulting in a decrease in pyruvate production [39]. Therefore, there may not be sufficient pyruvate necessary for bactoprenol synthesis by the methylerythritol (MEP) pathway [87]. Bactoprenol is an essential compound of the bacterial peptidoglycan ring, so without it, division is halted, leading to the production of aberrant bodies. If there is a lack of tryptophan (Trp) available, the trpRBA operon, which is normally repressed by both TrpR and YtgR, is activated. TrpR repression is released due to the absence of the necessary tryptophan cofactor while YtgR repression stops because there is not enough tryptophan available to assemble the unstable 3xTrp motif in its sequence [32]. To counteract the effects of tryptophan deprivation, tryptophan-rich chlamydial proteins are degraded to refill the pool of bacterial tryptophan, which is sequestered from the host cell and isolated from IDO [62]. During iron stress, proliferation-favorable homeostasis is disrupted. The absence of free ferrous iron prevents the synthesis of peptidoglycan (PG) via the blockage of the MEP pathway due to the lack of two iron-dependent enzymes, IspH and IspG [88]. The ytgABCD operon then becomes activated due to the lack of a [Fe2+] cofactor which is required for YtgR-mediated repression [32]. While the chlamydial response allows an increase to the pools of tryptophan and of free iron, this compensation might not be sufficient to completely overcome the stress. Phosphomycin and glycopeptide antibiotics such as vancomycin and teicoplanin induce aberrant bodies by affecting directly the peptidoglycan synthesis pathway [13,76]. Penicillin derivatives target penicillin binding proteins (PBP) to prevent the peptidoglycan division ring from expanding or constricting [76]. Together, this may create a new metabolic equilibrium that allows bacterial survival at the cost of proliferation
